Pathway figure: Branches and alternative end products of the cholesterol synthesis pathway
Paper: Post-translational control of the long and winding road to cholesterol. Laura J. Sharpe, et al. J Biol Chem. 2020 Dec 18;295(51):17549-17559. PMC7762936, F1
Text mining of the figure suggests these Homo sapiens genes: HMGCR, DHCR7

Caption: Branches and alternative end products of the cholesterol synthesis pathway. Cholesterol synthesis proceeds via the early pathway, which converts acetyl-CoA to lanosterol, and the post-lanosterol pathway, which converts lanosterol to cholesterol through the Bloch or modified Kandutsch–Russell pathways. Double-headed arrows indicate multiple enzymatic steps. For the effect of cholesterol on the post-translational regulation of pathway enzymes, refer to . Alternative end products are formed by branches of the cholesterol synthesis pathway. The early pathway intermediate farnesyl diphosphate is the precursor to isoprenoids such as geranylgeranyl pyrophosphate, which augments the sterol-induced degradation of HMGCR. The Kandutsch–Russell pathway intermediate 7-dehydrocholesterol is the precursor to vitamin D, which promotes the degradation of the downstream enzyme DHCR7 in keratinocytes. Cholesterol itself can be converted to other products such as bile acids, steroid hormones, and oxysterols.
